Pathway figure: The differences in glucose metabolism between normal and cancerous tissues are shown
Paper: Lactic Acidosis in Prostate Cancer: Consider the Warburg Effect. Johannes C. van der Mijn, et al. Case Rep Oncol. 2017 Sep-Dec;10(3):1085-1091. PMC5836159, Fig. 1
Automatic matches of the figure's words to Homo sapiens gene names (unchecked): HIF3A, ARNT, HIF1A, ARNT2, EPAS1

Caption: The differences in glucose metabolism between normal and cancerous tissues are shown. Oxidative phosphorylation in the tricarboxylic acid (TCA) cycle, which yields large quantities of ATP, is the dominant metabolic pathway in differentiated cells. Cancer cells, in contrast, preferentially use glycolysis, which is assumed to be driven by hypoxia-inducible factors (HIF) and yields numerous precursors of cell constituents, but limited amounts of ATP.
